JUND (jun D proto-oncogene)
Signalling relations curated in SPIKE. Organism: Homo sapiens.

Member of: JUN (family)
Upstream: MAPK8 activates (+) JUND by phosphorylation [Vinciguerra 2004, PMID 14676207]
Upstream: MAPK3 activates (+) JUND by phosphorylation [Vinciguerra 2004, PMID 14676207]
Upstream: MEN1 inhibits (-) JUND by physical interaction [Balogh 2006, PMID 16997566] [Agarwal 1999, PMID 9989505]
Upstream: DDIT3 activates (+) JUND by physical interaction [Maytin 2001, PMID 11426938]
Interacts with: FOSB [PMID 10942775]; TBP (IP) [PMID 16713569]; MEN1 (IP) [PMID 16997566]; FOS [PMID 12193410]; COP1 [PMID 12615916]; COPS5 (IP) [PMID 16713569]; BRCA1 (IP) [PMID 16713569]; SMAD3 [PMID 10220381]; SMAD4 [PMID 10220381]